Candidate Homo sapiens genes, from OCR of the figure and alias matching: DAO, GAL, MTOR, EGR1
Candidate Mus musculus genes, from OCR of the figure and alias matching: ac, Dao, Gal, Mtor, Egr1

Caption: A Main molecular signalling pathways induced by dopamine and DAs. Dopamine (or DAs) binding to D1-like and D2-like receptors, via interaction with Gαs or Gαi/o proteins, stimulates or inhibits adenylyl cyclase (AC) activity, cyclic AMP (cAMP) and protein kinase A (PKA), modulates K+ channels and Ca2+ currents in an opposite manner, regulating hormone secretive effects in neuroendocrine cells. D2-like receptors activation modulates mitogen-activated protein kinases (MAPKs) increasing apoptosis and inhibiting cell growth. Moreover, D2-like receptors are involved in receptor desensitization and degradation signals recruiting β-arrestin via GRKs and protein kinase C (PKC) activation. B Main molecular signalling pathways specifically triggered by D2 receptor (D2S and D2L) and D5 receptors. D2S activation induces hormone secretion inhibition by the suppression of AC activity, cAMP and PKA. However, in lactotroph cells, extracellular-regulated kinase (ERK) and phosphatidylinositol 3-kinase (PI3K) pathways are oppositely regulated by D2S and D2L, with D2S stimulating both and D2L inhibiting both pathways involved in cell growth, proliferation, and lactotroph homeostasis. D2 receptor is also involved in apoptotic process through the activation of ERK1/2, c-Jun N-terminal kinase (JNK) and early growth response protein 1 (EGR1), and specifically by D2S via p38 MAPK. Cell proliferation and growth are also inhibited by the induction of autophagic dependent cell death triggered by D5 receptor via PI3K/AKT/mTOR pathway. (Created with BioRender.com)
Paper: The dopaminergic control of Cushing’s syndrome. R. Pivonello, et al. J Endocrinol Invest. 2022;45(7):1297-1315. PMC9184412, F2
Pathway figure: Dopaminergic control of Cushing’s syndrome
